Phospholipid metabolism in Saimiri sciureus (Common squirrel monkey)

Class: Phospholipid metabolism

Member: Tafazzin, gene TAZ, UniProt Q6IV78, EC 2.3.1.-
  a 1-acyl-sn-glycero-3-phosphate + a 1,2-diacyl-sn-glycero-3-phospho-(1'-sn-glycerol) <=> 1-acyl-sn-glycero-3-phospho-(1'-sn-glycerol) + a 1,2-diacyl-sn-glycero-3-phosphate [RHEA:67748]
  1-hexadecanoyl-2-(9Z,12Z-octadecadienoyl)-sn-glycero-3-phospho-(1'-sn-glycerol) + 1-(9Z-octadecenoyl)-sn-glycero-3-phosphate <=> 1-(9Z)-octadecenoyl-2-(9Z,12Z)-octadecadienoyl-sn-glycero-3-phosphate + 1-hexadecanoyl-sn-glycero-3-phospho-(1'-sn-glycerol) [RHEA:67752]
  1'-[1,2-diacyl-sn-glycero-3-phospho],3'-[1-acyl-sn-glycero-3-phospho]-glycerol + a 1,2-diacyl-sn-glycero-3-phosphocholine <=> a cardiolipin + a 1-acyl-sn-glycero-3-phosphocholine [RHEA:33731]
  1-hexadecanoyl-2-(9Z,12Z-octadecadienoyl)-sn-glycero-3-phosphocholine + 1-hexadecanoyl-sn-glycero-3-phosphocholine <=> 2-(9Z,12Z-octadecadienoyl)-sn-glycero-3-phosphocholine + 1,2-dihexadecanoyl-sn-glycero-3-phosphocholine [RHEA:68988]
  1,2-di-(9Z-octadecenoyl)-sn-glycero-3-phosphocholine + 1-hexadecanoyl-sn-glycero-3-phosphocholine <=> 1-hexadecanoyl-2-(9Z-octadecenoyl)-sn-glycero-3-phosphocholine + 1-(9Z-octadecenoyl)-sn-glycero-3-phosphocholine [RHEA:43816]
  Location: Mitochondrion outer membrane; Peripheral membrane protein; Intermembrane side. Mitochondrion inner membrane; Peripheral membrane protein; Intermembrane side
  Evidence for the pathway: by similarity
